catechol oxidase (dimerizing)
EC 1.1.3.14
Class: Oxidoreductases > Acting on the CH-OH group of donors > With oxygen as acceptor
Systematic name: catechol:oxygen oxidoreductase (dimerizing)

Reaction
- 4 catechol + 3 O2 = 2 dibenzo[1,4]dioxin-2,3-dione + 6 H2O

Reactions in KEGG
- 4 Catechol + 3 Oxygen <=> 6 H2O + 2 Dibenzo[1,4]dioxin-2,3-dione (R00080)

Substrates
- catechol; O2

Products
- dibenzo[1,4]dioxin-2,3-dione; H2O

History
- EC 1.1.3.14 created 1972

References
- NAIR PM and VINING LC. ENZYMIC OXIDATION OF CATECHOL TO DIPHENYLENEDIOXIDE-2,3-QUINONE. Arch Biochem Biophys 106:422-7 (1964) PMID:14217190
